Regulator: KATNA1
Type: protein
Organism: Homo sapiens
Identifier: O75449
Protein name: Katanin p60 ATPase-containing subunit A1

Targets:
- KATNA1 down-regulates Microtubule_polimerization (phenotype) (indirect). PMID 19287380
- KATNA1 up-regulates the activity of KATNB1 by binding. PMID 10751153